TadD TadD (tadD, PA4299); also called tadD

Organism: Pseudomonas aeruginosa PAO1
Location: Cytoplasmic
Specific function: protein binding

Gene Ontology
Function: protein binding